RHEA:75131: neopinone isomerase

Enzyme classification: EC 5.3.3.24, neopinone isomerase
Equation: neomorphinone = morphinone
Left side:
- neomorphinone [neomorphinone(1+)]: CHEBI:194188; formula C17H18NO3, charge 1; SMILES C[NH+]1CC[C@@]23C4=CCC(=O)[C@@H]2Oc2c(O)ccc(c23)C[C@H]41
Right side:
- morphinone [morphiniumone(1+)]: CHEBI:57728; formula C17H18NO3, charge 1; SMILES C[NH+]1CC[C@]23c4c5ccc(O)c4O[C@H]2C(=O)C=C[C@H]3[C@H]1C5
Reaction SMILES (left to right): C[NH+]1CC[C@]23C4=C5O[C@H]2C(=O)C/C=C\3[C@H]1CC4=CC=C5O>>C[NH+]1CC[C@]23C4=C5O[C@H]2C(=O)/C=C\[C@H]3[C@H]1CC4=CC=C5O
Status: approved, chemically balanced.
Cross-references: MetaCyc RXN-23589

Enzymes curated in Swiss-Prot (1 proteins, 1 organisms):
- Papaver somniferum (Opium poppy): NISO, Neopinone isomerase (P0DYP9; physiological direction left-to-right and right-to-left; experimental; PMID:30886433)

Literature: PMID:30886433
